Kinetic measurements of one enzymatic reaction
Escherichia coli: penicillin amidase (EC 3.5.1.11).
  forward direction; rate law Michaelis-Menten; pH 7.5, 25 °C; kcat 40 s^-1, Km(Benzylpenicilloic acid) 0.002 M, kcat/Km(Benzylpenicilloic acid) 2e+04 M^-1 s^-1

Reaction: H2O + Benzylpenicilloic acid <-> 2-Phenyl acetate + 6-Aminopenicilloic acid (SABIO-RK)